Pathway figure: Structural mapping of pathogenic single side chain substitutions in MC4R
Paper: Signal Transduction and Pathogenic Modifications at the Melanocortin-4 Receptor: A Structural Perspective. Nicolas Heyder, et al. Front Endocrinol (Lausanne). 2019;10:515. PMC6685040, Figure 9
Text mining of the figure suggests these Homo sapiens genes: GNB5, GNB4, GNB1, STAMBP, MCRS1, GNB2, GNB3

Caption: Structural mapping of pathogenic single side chain substitutions in MC4R. (A) Positions of naturally-occurring side chain substitutions () are highlighted on a putative active state MC4R model in interaction with α-MSH and G-protein. This structural mapping enables a detailed estimation of individual molecular mechanisms for each mutation by evaluation of the wild-type amino acid function. The ligand and the heterotrimeric G-protein (colors: α-subunit, chocolate: β-subunit, wheat; γ-subunit green) are shown as surfaces; the receptor is presented as a backbone ribbon (gray). Residues associated with pathogenic substitutions are highlighted (sticks), whereby the color magenta indicates an experimentally proven reduction in signaling and the color blue a reported signaling property that corresponds to wild-type (“like wild-type,” ) (no functional molecular data reported so far, white). (B) This figure shows α-MSH in interaction with MC4R as suggested by our docking studies () and highlights exclusively those wild-type amino acid residues of reported pathogenic substitutions that are in close proximity or in direct interacting contact to α-MSH. In conclusion, these residues are potentially involved in ligand binding and any side chain variation may lead to a modified ligand binding capacity. Potential hydrogen bonds between α-MSH and MC4R are shown as dashed lines (black). (C) Similar to (B), also the detailed MC4R/G-protein interface can be analyzed on the potential participation of wild-type residues that might be involved in G-protein binding. Indeed, the model suggests that several residues are in direct interaction distance to the α-subunit of Gs, or, e.g., H76 in close proximity to the β-subunit. In conclusion, pathogenic mutations at these positions can be suggested to modify the MC4R/Gs interface, which, in conclusion, leads to a reduced signaling capacity for the respective pathway.
